L-arginine biosynthesis in Listeria monocytogenes serotype 4b (strain F2365)

Class: Amino-acid biosynthesis

Regulator: Arginine repressor, gene argR (LMOf2365_1384), UniProt Q71ZV5
  Location: Cytoplasm
  Function: Regulates arginine biosynthesis genes.

Sub-pathway: L-ornithine and N-acetyl-L-glutamate from L-glutamate and N(2)-acetyl-L-ornithine (cyclic)
Step 1 of 1: Arginine biosynthesis bifunctional protein ArgJ, gene argJ (LMOf2365_1612), UniProt Q71Z77, EC 2.3.1.35, 2.3.1.1
  N(2)-acetyl-L-ornithine + L-glutamate = N-acetyl-L-glutamate + L-ornithine [RHEA:15349]
  L-glutamate + acetyl-CoA = N-acetyl-L-glutamate + CoA + H(+) [RHEA:24292]
  Location: Cytoplasm
  Evidence for the pathway: by sequence model

Sub-pathway: N(2)-acetyl-L-ornithine from L-glutamate
Step 1 of 4: Arginine biosynthesis bifunctional protein ArgJ, gene argJ (LMOf2365_1612), UniProt Q71Z77, EC 2.3.1.35, 2.3.1.1
  N(2)-acetyl-L-ornithine + L-glutamate = N-acetyl-L-glutamate + L-ornithine [RHEA:15349]
  L-glutamate + acetyl-CoA = N-acetyl-L-glutamate + CoA + H(+) [RHEA:24292]
  Location: Cytoplasm
  Evidence for the pathway: by sequence model
Step 2 of 4: Acetylglutamate kinase, gene argB (LMOf2365_1611), UniProt Q71Z78, EC 2.7.2.8
  N-acetyl-L-glutamate + ATP = N-acetyl-L-glutamyl 5-phosphate + ADP [RHEA:14629]
  Location: Cytoplasm
  Function: Catalyzes the ATP-dependent phosphorylation of N-acetyl-L-glutamate.
  Evidence for the pathway: by sequence model
Step 3 of 4: N-acetyl-gamma-glutamyl-phosphate reductase, gene argC (LMOf2365_1613), UniProt Q71Z76, EC 1.2.1.38
  N-acetyl-L-glutamate 5-semialdehyde + phosphate + NADP(+) = N-acetyl-L-glutamyl 5-phosphate + NADPH + H(+) [RHEA:21588]
  Location: Cytoplasm
  Evidence for the pathway: by sequence model
Step 4 of 4: Acetylornithine aminotransferase, gene argD (LMOf2365_1610), UniProt Q71Z79, EC 2.6.1.11
  N(2)-acetyl-L-ornithine + 2-oxoglutarate = N-acetyl-L-glutamate 5-semialdehyde + L-glutamate [RHEA:18049]
  Cofactors: pyridoxal 5'-phosphate
  Location: Cytoplasm
  Evidence for the pathway: by sequence model

Sub-pathway: carbamoyl phosphate from bicarbonate
Step 1 of 1: Carbamoyl phosphate synthase small chain, gene carA (LMOf2365_1864), UniProt Q71YI0, EC 6.3.5.5
  hydrogencarbonate + L-glutamine + 2 ATP + H2O = carbamoyl phosphate + L-glutamate + 2 ADP + phosphate + 2 H(+) [RHEA:18633]
  L-glutamine + H2O = L-glutamate + NH4(+) [RHEA:15889]
  Evidence for the pathway: by sequence model
Step 1 of 1: Carbamoyl phosphate synthase large chain, gene carB (LMOf2365_1863), UniProt Q71YI1, EC 6.3.4.16, 6.3.5.5
  hydrogencarbonate + L-glutamine + 2 ATP + H2O = carbamoyl phosphate + L-glutamate + 2 ADP + phosphate + 2 H(+) [RHEA:18633]
  hydrogencarbonate + NH4(+) + 2 ATP = carbamoyl phosphate + 2 ADP + phosphate + 2 H(+) [RHEA:18029]
  Cofactors: Mg(2+), Mn(2+)
  Evidence for the pathway: by sequence model

Sub-pathway: L-arginine from L-ornithine and carbamoyl phosphate
Step 1 of 3: Ornithine carbamoyltransferase, gene argF (LMOf2365_1609), UniProt Q71Z80, EC 2.1.3.3
  carbamoyl phosphate + L-ornithine = L-citrulline + phosphate + H(+) [RHEA:19513]
  Location: Cytoplasm
  Function: Reversibly catalyzes the transfer of the carbamoyl group from carbamoyl phosphate (CP) to the N(epsilon) atom of ornithine (ORN) to produce L-citrulline.
  Evidence for the pathway: by sequence model
Step 2 of 3: Argininosuccinate synthase, gene argG (LMOf2365_2122), UniProt Q71XS4, EC 6.3.4.5
  L-citrulline + L-aspartate + ATP = 2-(N(omega)-L-arginino)succinate + AMP + diphosphate + H(+) [RHEA:10932]
  Location: Cytoplasm
  Evidence for the pathway: by sequence model
Step 3 of 3: Argininosuccinate lyase, gene argH (LMOf2365_2123), UniProt Q71XS3, EC 4.3.2.1
  2-(N(omega)-L-arginino)succinate = fumarate + L-arginine [RHEA:24020]
  Location: Cytoplasm
  Evidence for the pathway: by sequence model
